BGC945
Homo sapiens, Comparative Toxicogenomics Database, MeSH C504662

BGC945 binds to protein:
- FOLR1 (PMID 16357184)

Interactions in context:
- BGC945 binds to and results in decreased activity of SLC19A1 protein (PMID 16357184)
